gabarapb (ZFIN:ZDB-GENE-101102-9)
Organism: Danio rerio
Type: Gene Ontology causal activity model

Annotated activities:
- gabarapb acts causally upstream of or within head development [PMID 25439725]